taxlllaid A biosynthetic gene cluster from Xenorhabdus bovienii SS-2004 (MIBiG BGC0001133)

Organism: Xenorhabdus bovienii SS-2004 (NCBI taxon 406818)
Biosynthetic class: NRPS, Type I
Locus: FN667741.1, positions 759318-785205. Evidence linking the locus to the compound: Gene expression correlated with compound production
Annotation: completeness complete, quality questionable.

Compounds
taxlllaid A: C41H73N7O9, 807.5470 Da; SMILES CC(C)CCCC(=O)N[C@H]1[C@@H](C)OC(=O)[C@H](C)NC(=O)[C@H](CC(C)C)NC(=O)[C@@H](CC(C)C)NC(=O)[C@@H](CC(C)C)NC(=O)[C@H](CC(C)C)NC(=O)[C@H](C)NC1=O; database ids npatlas:NPA0259

Genes, in cluster order
XBJ1_0774 (CBJ79915.1; 3940 aa, - strand): putative Phenylalanine racemase (ATP-hydrolyzing). predicted role: biosynthetic; domain order Condensation_DCL - AMP-binding - PCP - Epimerization - Condensation_DCL - AMP-binding - PCP - Condensation_LCL - AMP-binding - PCP - Thioesterase; EC 5.1.1.11, 5.1.1.12
XBJ1_0775 (CBJ79916.1; 4686 aa, - strand): putative Ornithine racemase. predicted role: biosynthetic; domain order Condensation_Starter - AMP-binding - PCP - Condensation_LCL - AMP-binding - PCP - Condensation_LCL - AMP-binding - PCP - Condensation_LCL - AMP-binding - PCP - Epimerization - TIGR01720; EC 1.2.1.31, 5.1.1.12

Assembly line
Module 1 on XBJ1_0775 (NRPS type1): condensation - adenylation selecting threonine [Sequence-based prediction]
Module 2 on XBJ1_0775 (NRPS type1): condensation - adenylation selecting serine [Homology]
Module 3 on XBJ1_0775 (NRPS type1): condensation - adenylation selecting phenylalanine, tyrosine [Structure-based inference]
Module 4 on XBJ1_0775 (NRPS type1): condensation - adenylation selecting leucine [Structure-based inference]
Module 5 on XBJ1_0774 (NRPS type1): condensation - adenylation selecting leucine [Sequence-based prediction]
Module 6 on XBJ1_0774 (NRPS type1): condensation - adenylation selecting leucine [Sequence-based prediction]
Module 7 on XBJ1_0774 (NRPS type1): condensation - adenylation selecting serine [Sequence-based prediction]

References: PMID 25351611